O-antigen biosynthesis locus of Escherichia albertii (PUL0447)
============================================================

Experimentally studied polysaccharide utilization locus (dbCAN-PUL).
Substrate: O-antigen
Direction: biosynthesis
Organism: Escherichia albertii
Genome: KY574574, 1-15833
Loci: ARO73136.1-ARO73149.1
Evidence: sequence homology analysis, sugar utilization assay, NMR
PMID: 28672166
CAZyme families: GT4,GT4
Paper: Structures and gene clusters of the O-antigens of Escherichia albertii O3, O4, O6, and O7. 28672166, Carbohydr Res. 2017 Sep 8;449:17-22. doi: 10.1016/j.carres.2017.06.008. Epub 2017 Jun 17.

The O-specific polysaccharides (OPSs) called O-antigens were obtained by mild acid degradation of the lipopolysaccharides of Escherichia albertii serotypes O3, O4, O6, and O7 and studied by sugar analysis along with 1D and 2D (1)H and (13)C NMR spectroscopy. The following structure was established for the OPS of E. albertii O4, which, to our knowledge, is unique among known bacterial polysaccharide structures: -->2)-alpha-l-Rhap-(1 --> 2)-alpha-l-Fucp-(1 --> 2)-beta-d-Galp-(1 --> 3)-alpha-d-GalpNAc-(1 --> 3)-beta-d-GlcpNAc-(1--> The OPS structure of the strain of E. albertii O7 studied was identical to that of strain LMG 20973 (= Albert 10457), whose structure has been reported earlier (R. Eserstam et al. Eur. J. Biochem. 269 (2002) 3289-3295). E. albertii O3 and O6 shared the OPS structures with Escherichia coli O181 and O3, respectively, except for the lack of O-acetylation in E. albertii O3, which is present in E. coli O181. The gene clusters driving the O-antigen biosynthesis of the E. albertii strains were sequenced, the genes were annotated by comparison with sequences in the available databases, and the predicted functions of the encoded proteins were found to be consistent with the OPS structures established. In accordance with the relatedness of the OPS structures, the O-antigen gene clusters of E. albertii O3 and O6 contain the same genes and have the same organization as those of E. coli O181 and O3, the entire gene clusters being 83% and 98% identical, respectively.

Genes in order:

ARO73136.1, 1-894 (+)
ARO73137.1, 1297-2337 (+): CAZyme, GT4
ARO73138.1, 2330-3334 (+)
ARO73139.1, 3399-4436 (+): transporter, TC 9.B.18.2.1
ARO73140.1, 4439-5317 (+)
ARO73141.1, 5296-6447 (+)
ARO73142.1, 6447-7664 (+): CAZyme, GT4
WbuC, 7636-8040 (+)
Wzy, 8141-9388 (+)
Wzx, 9410-10669 (+): transporter, TC 2.A.66.2.3
ARO73146.1, 10688-11815 (+)
ARO73147.1, 11893-12891 (+)
ARO73148.1, 13018-14424 (+)
ARO73149.1, 14667-15833 (+)